Relations of Homo sapiens SLC12A3 in PhosphoSitePlus, through Pathway Commons

SLC12A3 has its phosphorylation controlled by OXSR1 [PMID 18270262, 21164023, 21423148, 25542968, 28274929, 28430812 and 2 more]; STK39 [PMID 18270262, 21164023, 21423148, 25542968, 28274929, 28430812 and 2 more]; WNK4 [PMID 18270262, 21164023, 21423148, 25542968, 28274929, 36792826].